ptc, patched (Drosophila melanogaster)
======================================

Lipid-related gene in the LIPID MAPS Proteome Database (LMP009135). Gene ID 35851. UniProt P18502.

Synonyms: BcDNA:RH36596; CG2411; com4; Conf; Dmel\CG2411; dPtc; l(2)k02507; pat; Ptc; PTC; ptch; Ptch; Ptc_Dm; rubr; tuf
Map Location: 44D5-44E1
Function: Segmentation polarity protein. Acts as a receptor for the hedgehog protein (HH). Associates with the smoothened protein (SMO) to transduce the hedgehog signal leading to the activation of wingless, decapentaplegic and patched itself. Participates in cell interactions that establish pattern within the segment and the imaginal disks during development. In the absence of HH, represses the constitutive signaling activity of smo through fused (FU).
Similarity: Belongs to the patched family. {ECO:0000305}.
Similarity: Contains 1 SSD (sterol-sensing) domain. {ECO:0000255 PROSITE-ProRule:PRU00199}.
Subcellular Location: Membrane; Multi-pass membrane protein.
KEGG pathways: Hedgehog signaling pathway
Reactome pathways: Class B/2 (Secretin family receptors)
GO function: hedgehog receptor activity (IMP); lipoprotein particle receptor activity (IDA); transmembrane signaling receptor activity (NAS)
GO process: anterior/posterior lineage restriction, imaginal disc (TAS); anterior/posterior pattern specification (NAS); axon guidance (IMP); dephosphorylation (TAS); determination of genital disc primordium (IMP); embryonic pattern specification (TAS); eye-antennal disc morphogenesis (IMP); germ-line stem cell division (TAS); gonad development (IMP); imaginal disc-derived wing morphogenesis (IMP); lipid homeostasis (IMP); negative regulation of smoothened signaling pathway (IGI); oogenesis (IMP); ovarian follicle cell development (TAS); peripheral nervous system development (TAS); proteolysis (TAS); receptor-mediated endocytosis (IDA); regulation of apoptotic process (IGI); regulation of epithelial cell migration, open tracheal system (IMP); regulation of mitotic cell cycle (IMP); regulation of protein import into nucleus (IMP); segment polarity determination (IEA); smoothened signaling pathway (IMP); somatic stem cell division (TAS); wing disc anterior/posterior pattern formation (TAS); Bolwig's organ morphogenesis (IMP)
GO component: cytoplasm (IDA); endocytic vesicle (IDA); integral component of membrane (TAS); integral component of plasma membrane (IDA); perinuclear region of cytoplasm (IDA); plasma membrane (IDA)
Domains: Patched; Sterol-sensing domain; Transmembrane receptor, patched